5-amino-6-(D-ribitylamino)uracil--L-tyrosine 4-hydroxyphenyl transferase
Rhea reaction RHEA:55200

Enzyme classification: EC 2.5.1.147, 5-amino-6-(D-ribitylamino)uracil--L-tyrosine 4-hydroxyphenyl transferase
Equation: 5-amino-6-(D-ribitylamino)uracil + L-tyrosine + S-adenosyl-L-methionine = 5-amino-5-(4-hydroxybenzyl)-6-(D-ribitylimino)-5,6-dihydrouracil + 2-iminoacetate + 5'-deoxyadenosine + L-methionine + H(+)
Left side:
- 5-amino-6-(D-ribitylamino)uracil: CHEBI:15934; formula C9H16N4O6, charge 0; SMILES Nc1c(NC[C@H](O)[C@H](O)[C@H](O)CO)[nH]c(=O)[nH]c1=O
- L-tyrosine [L-tyrosine zwitterion]: CHEBI:58315; formula C9H11NO3, charge 0; SMILES [NH3+][C@@H](Cc1ccc(O)cc1)C(=O)[O-]
- S-adenosyl-L-methionine [S-adenosyl-L-methionine zwitterion]: CHEBI:59789; formula C15H23N6O5S, charge 1; SMILES C[S+](CC[C@H]([NH3+])C(=O)[O-])C[C@H]1O[C@@H](n2cnc3c(N)ncnc32)[C@H](O)[C@@H]1O
Right side:
- 5-amino-5-(4-hydroxybenzyl)-6-(D-ribitylimino)-5,6-dihydrouracil: CHEBI:85936; formula C16H22N4O7, charge 0; SMILES NC1(Cc2ccc(O)cc2)C(=O)NC(=O)N/C1=N/C[C@H](O)[C@H](O)[C@H](O)CO
- 2-iminoacetate [dehydroglycine zwitterion]: CHEBI:77846; formula C2H3NO2, charge 0; SMILES [NH2+]=CC(=O)[O-]
- 5'-deoxyadenosine: CHEBI:17319; formula C10H13N5O3, charge 0; SMILES C[C@H]1O[C@@H](n2cnc3c(N)ncnc32)[C@H](O)[C@@H]1O
- L-methionine [L-methionine zwitterion]: CHEBI:57844; formula C5H11NO2S, charge 0; SMILES CSCC[C@H]([NH3+])C(=O)[O-]
- H(+) [hydron]: CHEBI:15378; formula H, charge 1; SMILES [H+]
Reaction SMILES (left to right): NC1=C(NC[C@H](O)[C@H](O)[C@H](O)CO)NC(=O)NC1=O.[NH3+][C@@H](CC1=CC=C(O)C=C1)C(=O)[O-].C[S+](CC[C@H]([NH3+])C(=O)[O-])C[C@H]1O[C@@H](N2C=NC3=C2N=CN=C3N)[C@H](O)[C@@H]1O>>NC1(CC2=CC=C(O)C=C2)C(=O)NC(=O)N/C1=N/C[C@H](O)[C@H](O)[C@H](O)CO.[NH2+]=CC(=O)[O-].C[C@H]1O[C@@H](N2C=NC3=C(N)N=CN=C32)[C@H](O)[C@@H]1O.CSCC[C@H]([NH3+])C(=O)[O-].[H+]
Status: approved, chemically balanced.
Gene Ontology function: GO:0141093 5-amino-6-(D-ribitylamino)uracil--L-tyrosine 4-hydroxyphenyl transferase activity
Cross-references: MetaCyc RXN-19229

Enzymes curated in Swiss-Prot (43 proteins, 39 organisms):
- Methanocaldococcus jannaschii (strain ATCC 43067 / DSM 2661 / JAL-1 / JCM 10045 / NBRC 100440) (Methanococcus jannaschii): cofH, 5-amino-6-(D-ribitylamino)uracil--L-tyrosine 4-hydroxyphenyl transferase (Q58826; experimental; PMID:14593448, PMID:23072415, PMID:25781338)
- Archaeoglobus fulgidus (strain ATCC 49558 / DSM 4304 / JCM 9628 / NBRC 100126 / VC-16): cofH, 5-amino-6-(D-ribitylamino)uracil--L-tyrosine 4-hydroxyphenyl transferase (O29460; by sequence model)
- Cyanothece sp. (strain PCC 7425 / ATCC 29141): cofH, 5-amino-6-(D-ribitylamino)uracil--L-tyrosine 4-hydroxyphenyl transferase (B8HP19; by sequence model)
- Gloeobacter violaceus (strain ATCC 29082 / PCC 7421): cofH, 5-amino-6-(D-ribitylamino)uracil--L-tyrosine 4-hydroxyphenyl transferase (Q7NMI9; by sequence model)
- Haloarcula marismortui (strain ATCC 43049 / DSM 3752 / JCM 8966 / VKM B-1809) (Halobacterium marismortui): cofH, 5-amino-6-(D-ribitylamino)uracil--L-tyrosine 4-hydroxyphenyl transferase (Q5UXN1; by sequence model)
- Halobacterium salinarum (strain ATCC 700922 / JCM 11081 / NRC-1) (Halobacterium halobium): cofH, 5-amino-6-(D-ribitylamino)uracil--L-tyrosine 4-hydroxyphenyl transferase (Q9HNU8)
- Methanocella arvoryzae (strain DSM 22066 / NBRC 105507 / MRE50): cofH, 5-amino-6-(D-ribitylamino)uracil--L-tyrosine 4-hydroxyphenyl transferase (Q0W6V4; by sequence model)
- Methanococcoides burtonii (strain DSM 6242 / NBRC 107633 / OCM 468 / ACE-M): cofH, 5-amino-6-(D-ribitylamino)uracil--L-tyrosine 4-hydroxyphenyl transferase (Q12WF5; by sequence model)
- Methanococcus aeolicus (strain ATCC BAA-1280 / DSM 17508 / OCM 812 / Nankai-3): cofH, 5-amino-6-(D-ribitylamino)uracil--L-tyrosine 4-hydroxyphenyl transferase (A6UV11; by sequence model)
- Methanococcus maripaludis (strain C5 / ATCC BAA-1333): cofH, 5-amino-6-(D-ribitylamino)uracil--L-tyrosine 4-hydroxyphenyl transferase (A4G0D4; by sequence model)
- Methanococcus maripaludis (strain C6 / ATCC BAA-1332): cofH, 5-amino-6-(D-ribitylamino)uracil--L-tyrosine 4-hydroxyphenyl transferase (A9A8N5; by sequence model)
- Methanococcus maripaludis (strain C7 / ATCC BAA-1331): cofH, 5-amino-6-(D-ribitylamino)uracil--L-tyrosine 4-hydroxyphenyl transferase (A6VI43; by sequence model)
- Methanococcus maripaludis (strain DSM 14266 / JCM 13030 / NBRC 101832 / S2 / LL): cofH2, 5-amino-6-(D-ribitylamino)uracil--L-tyrosine 4-hydroxyphenyl transferase 2 (Q6M160; by sequence model); cofH1, 5-amino-6-(D-ribitylamino)uracil--L-tyrosine 4-hydroxyphenyl transferase 1 (Q6M161; by sequence model)
- Methanococcus vannielii (strain ATCC 35089 / DSM 1224 / JCM 13029 / OCM 148 / SB): cofH, 5-amino-6-(D-ribitylamino)uracil--L-tyrosine 4-hydroxyphenyl transferase (A6UR49; by sequence model)
- Methanoculleus marisnigri (strain ATCC 35101 / DSM 1498 / JR1): cofH, 5-amino-6-(D-ribitylamino)uracil--L-tyrosine 4-hydroxyphenyl transferase (A3CRI3; by sequence model)
- Methanopyrus kandleri (strain AV19 / DSM 6324 / JCM 9639 / NBRC 100938): cofH, 5-amino-6-(D-ribitylamino)uracil--L-tyrosine 4-hydroxyphenyl transferase (Q8TWY4; by sequence model)
- Methanosarcina acetivorans (strain ATCC 35395 / DSM 2834 / JCM 12185 / C2A): cofH1, 5-amino-6-(D-ribitylamino)uracil--L-tyrosine 4-hydroxyphenyl transferase 1 (Q8TQQ0; by sequence model); cofH2, 5-amino-6-(D-ribitylamino)uracil--L-tyrosine 4-hydroxyphenyl transferase 2 (Q8TQQ1; by sequence model)
- Methanosarcina barkeri (strain Fusaro / DSM 804): cofH2, 5-amino-6-(D-ribitylamino)uracil--L-tyrosine 4-hydroxyphenyl transferase 2 (Q466A2; by sequence model); cofH1, 5-amino-6-(D-ribitylamino)uracil--L-tyrosine 4-hydroxyphenyl transferase 1 (Q466A3; by sequence model)
- Methanosarcina mazei (strain ATCC BAA-159 / DSM 3647 / Goe1 / Go1 / JCM 11833 / OCM 88) (Methanosarcina frisia): cofH2, 5-amino-6-(D-ribitylamino)uracil--L-tyrosine 4-hydroxyphenyl transferase 2 (Q8PU53; by sequence model); cofH1, 5-amino-6-(D-ribitylamino)uracil--L-tyrosine 4-hydroxyphenyl transferase 1 (Q8PU54; by sequence model)
- Methanosphaerula palustris (strain ATCC BAA-1556 / DSM 19958 / E1-9c): cofH, 5-amino-6-(D-ribitylamino)uracil--L-tyrosine 4-hydroxyphenyl transferase (B8GI94)
- Methanospirillum hungatei JF-1 (strain ATCC 27890 / DSM 864 / NBRC 100397 / JF-1): cofH, 5-amino-6-(D-ribitylamino)uracil--L-tyrosine 4-hydroxyphenyl transferase (Q2FSC7; by sequence model)
- Methanothermobacter thermautotrophicus (strain ATCC 29096 / DSM 1053 / JCM 10044 / NBRC 100330 / Delta H) (Methanobacterium thermoautotrophicum): cofH, 5-amino-6-(D-ribitylamino)uracil--L-tyrosine 4-hydroxyphenyl transferase (O26911; by sequence model)
- Microcystis aeruginosa (strain NIES-843 / IAM M-2473): cofH, 5-amino-6-(D-ribitylamino)uracil--L-tyrosine 4-hydroxyphenyl transferase (B0JTF9; by sequence model)
- Mycobacterium bovis (strain ATCC BAA-935 / AF2122/97): fbiC, FO synthase (Q7U0G9)
- Mycobacterium leprae (strain TN): fbiC, FO synthase (Q9CBX6)
- Mycobacterium tuberculosis (strain ATCC 25618 / H37Rv): fbiC, FO synthase (P9WP77)
- Mycobacterium tuberculosis (strain CDC 1551 / Oshkosh): fbiC, FO synthase (P9WP76)
- Mycolicibacterium paratuberculosis (strain ATCC BAA-968 / K-10) (Mycobacterium paratuberculosis): fbiC, FO synthase (Q73WP9)
- Nocardia farcinica (strain IFM 10152): fbiC, FO synthase (Q5YQD7)
- Nostoc punctiforme (strain ATCC 29133 / PCC 73102): cofH, 5-amino-6-(D-ribitylamino)uracil--L-tyrosine 4-hydroxyphenyl transferase (B2IW30; by sequence model)
- Nostoc sp. (strain PCC 7120 / SAG 25.82 / UTEX 2576): cofH, 5-amino-6-(D-ribitylamino)uracil--L-tyrosine 4-hydroxyphenyl transferase (Q8YPR3; by sequence model)
- Streptomyces avermitilis (strain ATCC 31267 / DSM 46492 / JCM 5070 / NBRC 14893 / NCIMB 12804 / NRRL 8165 / MA-4680): fbiC, FO synthase (Q82GV2)
- Streptomyces coelicolor (strain ATCC BAA-471 / A3(2) / M145): fbiC, FO synthase (Q9KZZ7)
- Synechococcus elongatus (strain ATCC 33912 / PCC 7942 / FACHB-805) (Anacystis nidulans R2): cofH, 5-amino-6-(D-ribitylamino)uracil--L-tyrosine 4-hydroxyphenyl transferase (Q31QF1; by sequence model)
- Synechococcus sp. (strain ATCC 27144 / PCC 6301 / SAUG 1402/1) (Anacystis nidulans): cofH, 5-amino-6-(D-ribitylamino)uracil--L-tyrosine 4-hydroxyphenyl transferase (Q5N3T7; by sequence model)
- Synechocystis sp. (strain ATCC 27184 / PCC 6803 / Kazusa): cofH, 5-amino-6-(D-ribitylamino)uracil--L-tyrosine 4-hydroxyphenyl transferase (P72811; by sequence model)
- Thermosynechococcus vestitus (strain NIES-2133 / IAM M-273 / BP-1): cofH, 5-amino-6-(D-ribitylamino)uracil--L-tyrosine 4-hydroxyphenyl transferase (Q8DII8; by sequence model)
- Trichodesmium erythraeum (strain IMS101): cofH, 5-amino-6-(D-ribitylamino)uracil--L-tyrosine 4-hydroxyphenyl transferase (Q113H3; by sequence model)
- Trichormus variabilis (strain ATCC 29413 / PCC 7937) (Anabaena variabilis): cofH, 5-amino-6-(D-ribitylamino)uracil--L-tyrosine 4-hydroxyphenyl transferase (Q3MF37; by sequence model)

Literature: PMID:25781338, PMID:23072415
